homeobox protein notochord
KEGG ortholog K24876
Symbol: NOTO

## Functional classification
  KEGG Orthology (KO) > Brite Hierarchies > Protein families: genetic information processing > Transcription factors
  Transcription factors > Eukaryotic type > Helix-turn-helix > Homeo domain ANTP: NKL

## Genes in model organisms
  Homo sapiens (human): NOTO
  Mus musculus (house mouse): Noto
  Rattus norvegicus (rat): Noto
  Danio rerio (zebrafish): noto

## References
  Abdelkhalek HB et al. The mouse homeobox gene Not is required for caudal notochord development and affected by the truncate mutation. Genes Dev 18:1725-36 (2004) PMID:15231714
